Diseases associated with glycosylation precursor biosynthesis

Organism: Homo sapiens
Source: Reactome R-HSA-5609975

Glycosylation diseases associated with the enzymes that mediate the biosynthesis of glycosylation precursors are curated in this section (Jaeken & Matthijs 2007, Freeze et al. 2015).
References, PMID: 25840006, 17506657

Part of: Diseases of glycosylation
Sub-pathways:
- Defective DPM1 causes CDG-1e
- Defective GALT can cause GALCT
- Defective GFPT1 causes CMSTA1
- Defective MPI causes CDG-1b
- Defective GALE causes EDG
- Defective DOLK causes CDG-1m
- Defective GALM causes GALAC4
- Defective PGM1 causes CDG1t
- Defective PMM2 causes CDG-1a
- Defective GALK1 causes GALCT2
- Defective DPM3 causes CDG-1o
- Defective GNE causes sialuria, NK and IBM2
- Defective DHDDS causes RP59
- Defective SRD5A3 causes CDG-1q and KHRZ
- Defective DPM2 causes CDG-1u

Members (sub-pathways included) (16): DHDDS, DOLK, DPM1, DPM2, DPM3, GALE, GALK1, GALM, GALT, GFPT1, GNE, MPI, NUS1, PGM1, PMM2, SRD5A3